Regulon: SAM regulon
Species: Clostridium leptum DSM 753
Database: RegPrecise 3
Biological process: Methionine biosynthesis
Effector: S-adenosylmethionine
Regulator family: RF00162
Regulog: SAM - Clostridiaceae
Regulator type: RNA regulatory element
Size: 1 genes in 1 operons
Method: comparative genomics reconstruction; positions are relative to the first gene's start codon

Regulated operons:
Operon metK
  Element: CCTTATCAAGAGAGG... at -35 (score 79.8)
  metK (CLOLEP_01532): S-adenosylmethionine synthetase (EC 2.5.1.6)
